Complex: TGF-beta-receptor-Strap complex
Organism: Mus musculus
Source: CORUM 5.0

Subunits:
- Strap
- Tgfbr1
- Tgfbr2